Type: protein
Organism: Homo sapiens

Curated causal relations that act on it:
- L-arginine (chemical) up-regulates [this protein] (indirect).
  Evidence (PMID 25386178; macrophage, skeletal muscle): In mammalian cells, arginine can be catabolized by four classes of enzymes (Figure (Figure1):1): NOS, arginase, arginine decarboxylase (ADC), and arginine:glycine amidinotransferase (AGAT)
- MAPK3 (Mitogen-activated protein kinase 3) up-regulates [this protein] by phosphorylation at Ser745 (KSRQNLQsPTSSRAT).
  Evidence (PMID 17804409; Homo sapiens, HEK-293 cell): Erk phosphorylated inos on ser745. Mutation of ser745 to ala did not affect basal inos activity but eliminated inos phosphorylation and activation in response to b1r agonist.
- SRC (Proto-oncogene tyrosine-protein kinase Src) up-regulates [this protein] by phosphorylation at Tyr151 (IEFVNQYyGSFKEAK).
  Evidence (PMID 19875457; Homo sapiens): We identify human inos residue tyr(1055) as a target for src-mediated phosphorylation. src kinase-mediated phosphorylation stabilizes inducible nitric-oxide synthase in normal cells and cancer cells.
- NfKb-p65/p50 (complex: NFKB1, RELA) increases the expression of [this protein] by transcriptional regulation (indirect).
  Evidence (PMID 20219869; Homo sapiens, skeletal muscle): Once in the nucleus, NF-kB can induce the transcription of iNOS, TNF-alpha, and IL-1, which may then promote further NF-kB activation, as well as elevate the expression of other inflammatory mediators such as CCL2 and IL-6.
- NfKb-p65/p50 (complex: NFKB1, RELA) up-regulates [this protein] by transcriptional regulation (indirect).
  Evidence (PMID 20219869; skeletal muscle): Once in the nucleus, NF-kB can induce the transcription of iNOS, TNF-alpha, and IL-1, which may then promote further NF-kB activation, as well as elevate the expression of other inflammatory mediators such as CCL2 and IL-6.
- STAT1 (Signal transducer and activator of transcription 1-alpha/beta) increases the expression of [this protein] by transcriptional regulation.
  Evidence (PMID 19029990; Homo sapiens): STAT1 binds as a homodimer to cis elements known as gammaactivated sequences in the promoters of the genes encoding [this protein], the MHC class II transactivator (CIITA) and IL-12, among others.
- PRKAA1 (5'-AMP-activated protein kinase catalytic subunit alpha-1) down-regulates [this protein] (indirect).
  Evidence (PMID 14985344; Homo sapiens, macrophage, muscle): Ampk by insulin-sensitizing drugs markedly inactivates in- ducible nitric-oxide synthase (inos).

Regulated entity: NOS2
Identifier: P35228
Protein name: Nitric oxide synthase, inducible